mabuterol
Mus musculus, Comparative Toxicogenomics Database, MeSH C044573

Mabuterol results in increased expression of mRNA:
- Nr4a3, Ppargc1a, Sik1 (PMID 34601065)
